# Translocation and assembly module complex
Organism: Escherichia coli K-12
Complex Portal accession: CPX-5890
Also called: TAM autotransporter assembly complex

A two-membrane spanning complex required for the proper assembly of a subset of autotransporters, outer membrane proteins which either expose on the cell surface or release into the extracellular space an effector passenger domain which is responsible for an associated virulence function.

Properties: tamA forms a 16-stranded beta-barrel with beta-strands 1 and 16 only partially paired and potentially forming a lateral gate. tamB is an elongated protein allowing it to transverse the periplasm. It connects to the inner membrane via an N-terminal signal anchor.

Gene Ontology: plasma membrane (GO:0005886); cell outer membrane (GO:0009279); TAM protein secretion complex (GO:0097347); protein localization to outer membrane (GO:0089705)

Components:
1. tamA (Translocation and assembly module subunit TamA, UniProt P0ADE4)
2. tamB (Translocation and assembly module subunit TamB, UniProt P39321)

Evidence: physical interaction evidence used in manual assertion (ECO:0000353); intact:EBI-15977321
References: PMID 28887826